Phenylpropanoid biosynthesis (pae00940)

Organism: Pseudomonas aeruginosa PAO1
Source: PAMDB

Proteins:
Periplasmic beta-glucosidase (bglX, PA1726)

Metabolites:
Hydrogen peroxide; Oxygen; Water